Pathway: D-glycero-D-manno-heptose 7-phosphate biosynthesis
Organism: Pseudomonas fluorescens (strain Pf0-1)

Class: Carbohydrate biosynthesis

Sub-pathway: D-glycero-alpha-D-manno-heptose 7-phosphate and D-glycero-beta-D-manno-heptose 7-phosphate from sedoheptulose 7-phosphate
Step 1 of 1: Phosphoheptose isomerase, gene gmhA (Pfl01_4686), UniProt Q3K731, EC 5.3.1.28
  2 D-sedoheptulose 7-phosphate = D-glycero-alpha-D-manno-heptose 7-phosphate + D-glycero-beta-D-manno-heptose 7-phosphate [RHEA:27489]
  Cofactors: Zn(2+)
  Location: Cytoplasm
  Function: Catalyzes the isomerization of sedoheptulose 7-phosphate in D-glycero-D-manno-heptose 7-phosphate.
  Evidence for the pathway: by sequence model
